Pathway: 7-cyano-7-deazaguanine biosynthesis
Organism: Stenotrophomonas maltophilia (strain K279a)

Class: Purine metabolism

Member: 7-cyano-7-deazaguanine synthase, gene queC (Smlt3700), UniProt B2FRM5, EC 6.3.4.20
  7-carboxy-7-carbaguanine + NH4(+) + 2 ATP => 7-cyano-7-carbaguanine + 2 AMP + 2 diphosphate + 2 H(+) [RHEA:27982]
  7-carboxy-7-carbaguanine + ATP + H(+) => 7-carboxyadenylyl-7-carbaguanine + diphosphate [RHEA:85175]
  7-carboxyadenylyl-7-carbaguanine + NH4(+) => 7-amido-7-carbaguanine + AMP + 2 H(+) [RHEA:85179]
  7-amido-7-carbaguanine + ATP => 7-iminomethyladenylyl-7-carbaguanine + diphosphate [RHEA:85183]
  7-iminomethyladenylyl-7-carbaguanine => 7-cyano-7-carbaguanine + AMP + H(+) [RHEA:85187]
  Cofactors: Zn(2+)
  Function: Catalyzes the ATP-dependent conversion of 7-carboxy-7-deazaguanine (CDG) to 7-cyano-7-deazaguanine (preQ(0)).
  Evidence for the pathway: by sequence model
